POLB (polymerase (DNA directed), beta)
Signalling relations curated in SPIKE. Organism: Homo sapiens.

Upstream: RECQL4 activates (+) POLB [Schurman 2009, PMID 19567405]
Upstream: APC inhibits (-) POLB [Narayan 2005, PMID 15548520] [Jaiswal 2006, PMID 17176113]
Upstream: XRCC1 activates (+) POLB by physical interaction [Petermann 2006, PMID 16442856]
Upstream: STUB1 inhibits (-) POLB by ubiquitination [Parsons 2008, PMID 18313385]
Upstream: 911-complex activates (+) POLB by physical interaction [Toueille 2004, PMID 15314187]
Downstream: POLB activates (+) the regulation of End of the repair process by SSB, acting on SSB [McCullough 1999, PMID 10872450]
Interacts with: XRCC1 (IP) [PMID 8978692, 16713569]; SP-BER [PMID 18650495]; HMGB1 (IP) [PMID 17803946]; NEIL1 [PMID 15260972]; TLE1 (IP) [PMID 16169070]; KAT7 (IP) [PMID 16169070]; APEX1 (Y2H) [PMID 9207062]